Alanine, aspartate and glutamate metabolism /// Nitrogen metabolism in an organism that the file does not name
Subsystem of OptFlux repository model iCM925, a genome-scale metabolic model of an organism that the file does not name. It holds 3 reactions and 5 genes.

- asp-L + atp + gln-L + h2o → amp + asn-L + glu-L + h + ppi in the cytoplasm. Asparagine synthase (glutamine-hydrolysing) (EC 6.3.5.4), encoded by Cbei_1034.
- asp-L → fum + nh4 in the cytoplasm. L-aspartase (EC 4.3.1.1), encoded by Cbei_3220 or Cbei_3244.
- akg + gln-L + h + nadph → 2 glu-L + nadp in the cytoplasm. Glutamate synthase (NADPH) (EC 1.4.1.13), encoded by Cbei_4203 or Cbei_4204.